Fibromatosis, Aggressive
Organism: Homo sapiens
Source: DisGeNet, disease

Members (3):
1. APC, CTNNB1, TNF